(R)-pantothenate biosynthesis in Clostridium acetobutylicum (strain ATCC 824 / DSM 792 / JCM 1419 / IAM 19013 / LMG 5710 / NBRC 13948 / NRRL B-527 / VKM B-1787 / 2291 / W)

Class: Cofactor biosynthesis

Sub-pathway: (R)-pantoate from 3-methyl-2-oxobutanoate
Step 1 of 2: 3-methyl-2-oxobutanoate hydroxymethyltransferase, gene panB (CA_C2914), UniProt Q97F39, EC 2.1.2.11
  (6R)-5,10-methylene-5,6,7,8-tetrahydrofolate + 3-methyl-2-oxobutanoate + H2O = 2-dehydropantoate + (6S)-5,6,7,8-tetrahydrofolate [RHEA:11824]
  Cofactors: Mg(2+)
  Location: Cytoplasm
  Evidence for the pathway: by sequence model

Sub-pathway: beta-alanine from L-aspartate
Step 1 of 1: Aspartate 1-decarboxylase, gene panD (CA_C2916), UniProt P58285, EC 4.1.1.11
  L-aspartate + H(+) = beta-alanine + CO2 [RHEA:19497]
  Cofactors: pyruvate
  Location: Cytoplasm
  Evidence for the pathway: by sequence model

Sub-pathway: (R)-pantothenate from (R)-pantoate and beta-alanine
Step 1 of 1: Pantothenate synthetase, gene panC (CA_C2915), UniProt Q97F38, EC 6.3.2.1
  (R)-pantoate + beta-alanine + ATP = (R)-pantothenate + AMP + diphosphate + H(+) [RHEA:10912]
  Location: Cytoplasm
  Function: Catalyzes the condensation of pantoate with beta-alanine in an ATP-dependent reaction via a pantoyl-adenylate intermediate.
  Evidence for the pathway: by sequence model
